Relations of Homo sapiens PCDHGB5 in Comparative Toxicogenomics Database, through Pathway Commons

PCDHGB5 is affected by Arsenic [PMID 24525453]; N(alpha)-methyl-L-tryptophan [PMID 31054353]; aflatoxin B1 [PMID 27153756]; arsenite(3-) [PMID 23974009]; benzo[a]pyrene [PMID 27901495]; sunitinib [PMID 31533062]; valproic acid [PMID 29154799].